Selenium micronutrient network (part 1 of 2)
Organism: Bos taurus. WikiPathways WP3257.
This pathway was inferred from Homo sapiens pathway WP15_96318] with a 81.0% conversion rate.
Classified as: selenoamino acid metabolic pathway; classic metabolic pathway

The selenium-centred micronutrient biological network. The most relevant biochemical processes related to selenium in the context of metabolism, oxidation and inflammation are represented. Also, the compartmental separation (intracellular vs. plasma) is presented, identifying the selenium centred plasma metabolome. A selenoprotein database exists at selenodb.org.

Interactions:
- Selenide needs Selenium
- Selenium leads to Selenium (From intracellular part to the plasma)
- Selenide leads to Selenophosphate (catalysed by SEPHS2)
- Selenocysteine needs Selenophosphate
- SELENOO needs Selenocysteine
- SELENOV needs Selenocysteine
- SELENOI needs Selenocysteine
- (TXNRD1, TXNRD2, TXNRD3) needs Selenocysteine
- SELENOM needs Selenocysteine
- SEPHS2 needs Selenocysteine
- SELENON needs Selenocysteine
- DIO2 needs Selenocysteine
- SelP needs Selenocysteine
- SELENOT needs Selenocysteine
- DIO1 needs Selenocysteine
- SelH needs Selenocysteine
- DIO3 needs Selenocysteine
- Sep15 needs Selenocysteine
- SELENOK needs Selenocysteine
- SELENOW needs Selenocysteine
- (GPX 4, GPX3, GPX6 (GPX5), GPX2, GPX 1) needs Selenocysteine (Requirement-Se incorporation in selenoproteins)
- SELENOS needs Selenocysteine
- SelR needs Selenocysteine
- SELENOM leads to ROS (dashed line; Negative effect)
- ROS leads to (H₂O₂, O₃, HOCl, O₂-•) (dashed line; is composed of)
- ROS stimulates RELA:NFKB1:NFKB2 complex
- ROS leads to INS (dashed line; Negative effect)
- SELENOS needs RELA:NFKB1:NFKB2 complex
- PTGS2 needs RELA:NFKB1:NFKB2 complex
- TNF needs RELA:NFKB1:NFKB2 complex
- IL1B needs RELA:NFKB1:NFKB2 complex
- IL6 needs RELA:NFKB1:NFKB2 complex
- IFNG needs RELA:NFKB1:NFKB2 complex
- CCL2 needs RELA:NFKB1:NFKB2 complex
- ICAM1 needs RELA:NFKB1:NFKB2 complex
- SELENOS leads to ROS (dashed line; Negative effect)
- TNF inhibits DIO2
- TNF stimulates GPX 4
- TNF stimulates SELENOS
- TNF inhibits INSR
- TNF stimulates CCL2
- TNF stimulates ICAM1
- TNF leads to TNF (From intracellular part to the plasma)
- GPX 4 inhibits ALOX5 (this step inhibits RELA:NFKB1:NFKB2 complex; this step inhibits PTGS2; this step inhibits ALOX15B; inhibition through the reduction of lipid hydroperoxides essential for the activation of 5-lipoxygenase)
- CCL2 stimulates ROS
- CCL2 leads to CCL2 (From intracellular part to the plasma)
- IL1B inhibits SelP
- IL1B stimulates GPX 4
- IL1B stimulates SELENOS
- IL1B leads to IL1B (From intracellular part to the plasma)
- SelP leads to ROS (dashed line; Negative effect)
- SelP leads to SelP (From intracellular part to the plasma)
- IL6 inhibits DIO2
- IL6 stimulates CRP
- IL6 stimulates Fibrinogen
- IL6 leads to IL6 (From intracellular part to the plasma)
- CRP stimulates ICAM1
- Fibrinogen leads to Fibrin (catalysed by F2)
- Fibrinogen leads to Fibrinogen (From intracellular part to the plasma)
- Fibrin leads to D-dimer (catalysed by PLG)
- Fibrin leads to Fibrin (From intracellular part to the plasma)
- D-dimer leads to D-dimer (From intracellular part to the plasma)
- IFNG inhibits DIO2 (this step inhibits SelP)
- IFNG stimulates ICAM1
- IFNG leads to IFNG (From intracellular part to the plasma)
- IFNG stimulates SelP
- INS inhibits VLDL
- INS leads to INS (From intracellular part to the plasma)
- VLDL leads to VLDL (From intracellular part to the plasma)
- Glucose binds HBA
- Glucose stimulates INS
- Glucose binds HBG (LOC107131172)
- Glucose binds ALB
- HBA is converted to HbA1c
- HbA1c leads to HbA1c (From intracellular part to the plasma)
- HBG (LOC107131172) is converted to HbA1c
- ALB leads to Fructosamine
- ALB leads to ALB (From intracellular part to the plasma)
- Fructosamine leads to Fructosamine (From intracellular part to the plasma)
- SELENON leads to ROS (dashed line; Negative effect)
- SELENOT leads to ROS (dashed line; Negative effect)
- SelH leads to ROS (dashed line; Negative effect)
- SELENOK leads to ROS (dashed line; Negative effect)
- SELENOW leads to ROS (dashed line; Negative effect)
- Arachidonic acid leads to 15-HETE (catalysed by ALOX15B)
- Arachidonic acid leads to 5-HPETE (catalysed by ALOX5; stimulated by Calcium)
- Arachidonic acid leads to PGG2 (catalysed by PTGS2, PTGS1)
- Arachidonic acid is converted to F2-Isoprostane (stimulated by ROS; nonenzymatic free radical-"catalyzed reaction)
- Arachidonic acid leads to Arachidonic acid (From intracellular part to the plasma)
- 15-HETE leads to 5,6-Epoxytetraene (catalysed by ALOX5)
- 15-HETE leads to 15-HETE (From intracellular part to the plasma)
- 5,6-Epoxytetraene is converted to Lipoxin A4
- 5,6-Epoxytetraene is converted to Lipoxin B4
- Lipoxin A4 leads to Lipoxin A4 (From intracellular part to the plasma)
- Lipoxin B4 leads to Lipoxin B4 (From intracellular part to the plasma)
- 5-HPETE is converted to Leukotriene A4 (catalysed by ALOX5; stimulated by Calcium)
- 5-HPETE leads to 5-HETE (catalysed by (GPX 4, GPX3, GPX6 (GPX5), GPX2, GPX 1))
- 5-HETE leads to 5-HETE (From intracellular part to the plasma)
- PGG2 leads to PGH2 (catalysed by PTGS1, PTGS2)
- F2-Isoprostane leads to MDA (dashed line; is composed of)
- F2-Isoprostane stimulates PTGS2
- F2-Isoprostane leads to 8-Isoprostaglandin F2a (dashed line; is composed of)
- F2-Isoprostane leads to F2-Isoprostane (From intracellular part to the plasma)
- MDA leads to F2-Isoprostane (dashed line; is composed of)
- MDA leads to MDA (From intracellular part to the plasma)
- 8-Isoprostaglandin F2a leads to 8-Isoprostaglandin F2a (From intracellular part to the plasma)
- Linoleic acid is converted to Arachidonic acid
- Linoleic acid is converted to DGLA
- Linoleic acid leads to Linoleic acid (From intracellular part to the plasma)
- DGLA leads to PGE1 (catalysed by PTGS2)
- PGE1 leads to PGE1 (From intracellular part to the plasma)
- EPA leads to PGH3 (catalysed by PTGS2, PTGS1)
- EPA leads to EPA (From intracellular part to the plasma)
- ALA leads to ALA (From intracellular part to the plasma)
- DHA leads to DHA (From intracellular part to the plasma)
- DPA leads to DPA (From intracellular part to the plasma)
- oxLDL leads to oxLDL (From intracellular part to the plasma)
- TXNRD1 leads to TXNRD1 (From intracellular part to the plasma)
- Ascorbic acid stimulates a-Tocopherol
- Ascorbic acid is converted to Dehydroascorbic acid
- Ascorbic acid is converted to Ascorbate
- Ascorbic acid leads to ROS (dashed line; Negative effect)
- Ascorbic acid leads to Ascorbic acid (From intracellular part to the plasma)
- a-Tocopherol leads to ROS (dashed line; Negative effect)
- a-Tocopherol inhibits ALOX5
- a-Tocopherol inhibits PTGS2
- a-Tocopherol leads to a-Tocopherol (From intracellular part to the plasma)
- Dehydroascorbic acid leads to Ascorbate (catalysed by (TXNRD1, TXNRD2, TXNRD3); stimulated by Trx-S2)
- Dehydroascorbic acid leads to Dehydroascorbic acid (From intracellular part to the plasma)
- Ascorbate stimulates ROS
- Trx-S2 + NADPH leads to Trx-(SH)2 + NADP+ (catalysed by (TXNRD1, TXNRD2, TXNRD3); reduction)
- Trx-S2 stimulates (PRDX5, PRDX1, PRDX4, PRDX3, PRDX2)
- Triiodothyronine (T3) needs Iodine
- Thyroxine (T4) needs Iodine
- R-Triiodothyronine (rT3) needs Iodine
- Iodine leads to Iodine (From intracellular part to the plasma)
- Triiodothyronine (T3) leads to Triiodothyronine (T3) (From intracellular part to the plasma)
- Thyroxine (T4) leads to Triiodothyronine (T3) (catalysed by DIO2, DIO1)
- Thyroxine (T4) leads to R-Triiodothyronine (rT3) (catalysed by DIO3, DIO1)
- Thyroxine (T4) leads to Thyroxine (T4) (From intracellular part to the plasma)
- R-Triiodothyronine (rT3) leads to R-Triiodothyronine (rT3) (From intracellular part to the plasma)
- PRDX5 leads to ROS (dashed line; Negative effect)
- Lipoic acid + NADPH leads to Dihydrolipoate + NADP+ (catalysed by (TXNRD1, TXNRD2, TXNRD3); reduction)
- Lipoic acid leads to Lipoic acid (From intracellular part to the plasma)
- Dihydrolipoate leads to ROS (dashed line; Negative effect)
- GSH binds SELENOW
- GSH binds Leukotriene A4
- GSH leads to GSSG (catalysed by GPX6 (GPX5))
- GSH leads to GSH (From intracellular part to the plasma)
- GSSG + NADPH leads to GSH + NADP+ (with LDLR, INSR; acted on by INS, LDL; catalysed by GSR)
- Calcium leads to Calcium (From intracellular part to the plasma)
- Ca++ metabolism leads to SELENON (dashed line; is composed of)
- XDH stimulates ROS
- Hypoxanthine leads to Xanthine (catalysed by XDH)
- Hypoxanthine leads to Hypoxanthine (From intracellular part to the plasma)
- Xanthine leads to Uric acid (catalysed by XDH; requires FAD)
- Uric acid leads to ROS (dashed line; Negative effect)
- Uric acid stimulates (SOD3, SOD1, SOD2)
- Uric acid leads to Uric acid (From intracellular part to the plasma)
- ALOX15B needs Iron
- ALOX5 needs Iron
- Heme needs Iron
- Iron leads to Iron (From intracellular part to the plasma)
- Heme binds MPO
- Heme binds CAT
- Heme binds CBS
- MPO leads to MPO (From intracellular part to the plasma)
- PGF2a leads to PGF2a (From intracellular part to the plasma)
- PGD2 leads to PGD2 (From intracellular part to the plasma)
- Thromboxane A2 is converted to Thromboxane B2
- Thromboxane B2 leads to Thromboxane B2 (From intracellular part to the plasma)
- PGE2 leads to PGE2 (From intracellular part to the plasma)
- PGI2 leads to PGI2 (From intracellular part to the plasma)
- Manganese binds SOD2
- Manganese leads to Manganese (From intracellular part to the plasma)
- GPX2 inhibits PTGS2 (inhibition through the reduction of lipid hydroperoxides essential for the activation of COX-2)
- ALOX5AP stimulates ALOX5
- ALOX5AP binds Arachidonic acid
- GPX3 leads to GPX3 (From intracellular part to the plasma)
- Copper binds SOD1
- Copper leads to Copper (From intracellular part to the plasma)
- SERPINA3-7 (LOC784932) leads to ROS (dashed line; Negative effect)
- SERPINA3-7 (LOC784932) inhibits LDLR
- SERPINA3-7 (LOC784932) leads to SERPINA3-7 (LOC784932) (From intracellular part to the plasma)
- NADPH leads to NADPH (From intracellular part to the plasma)
- SOD3 leads to SOD3 (From intracellular part to the plasma)
- Riboflavin + ATP is converted to FMN + ADP (catalysed by RFK)
- FMN + ATP is converted to FAD + ADP (catalysed by FLAD1)
- GSR needs FAD (cleaved by Sep15)
- O₂-• leads to H₂O₂ (catalysed by (SOD3, SOD1, SOD2))
- H₂O₂ leads to H₂O
- H₂O₂ leads to O₂ (catalysed by CAT; PMID 10842581)
- H₂O₂ leads to HOCl (catalysed by MPO; requires Chlorine; bound by NO)
- Chlorine leads to Chlorine (From intracellular part to the plasma)
- Lipid peroxidation leads to O₂ (dashed line; is composed of)
- Leukotriene B4 leads to Leukotriene B4 (From intracellular part to the plasma)
- Leukotriene C4 leads to Leukotriene C4 (From intracellular part to the plasma)
- Leukotriene D4 leads to Leukotriene D4 (From intracellular part to the plasma)
- Leukotriene E4 leads to Leukotriene F4 (catalysed by GGT1)
- Leukotriene E4 leads to Leukotriene E4 (From intracellular part to the plasma)
- LDL is converted to oxLDL (stimulated by MPO; inhibited by a-Tocopherol; promoted by (GPX 4, GPX3, GPX6 (GPX5), GPX2, GPX 1))
- LDL leads to LDL (From intracellular part to the plasma)
- APOA1 is converted to APOA1 (catalysed by MPO)
- APOA1 leads to HDL/APOA1 (bound by HDL)
- APOA1 leads to APOA1 (From intracellular part to the plasma)
- HDL/APOA1 is converted to HDL-C (bound by Cholesterol; stimulated by ABCA1)
- HDL-C leads to HDL-C (From intracellular part to the plasma)
- SAA1 leads to HDL/SAA (bound by HDL)
- HDL/SAA is converted to HDL-C (stimulated by SCARB1, ABCA1)
- SAA2 leads to HDL/SAA
- SAA3 leads to HDL/SAA
- SAA4 leads to HDL/SAA
- APOB leads to VLDL/APOB (bound by VLDL)
- APOB leads to APOB (From intracellular part to the plasma)
- VLDL/APOB is converted to VLDL-TAG (bound by TAG)
- VLDL-TAG leads to VLDL-TAG (From intracellular part to the plasma)
- NO leads to NO (From intracellular part to the plasma)
- HDL leads to HDL (From intracellular part to the plasma)
- Niacinamide leads to Niacin (catalysed by Nicotinamidase)
- Niacin is converted to NADP+
- NADP+ leads to NADP+ (From intracellular part to the plasma)
- Cholesterol leads to Cholesterol (From intracellular part to the plasma)
- Nitrotyrosine leads to Nitrotyrosine (From intracellular part to the plasma)
- RNS leads to (NO, HNO₂, NO₂, ONOO-/ONOOH) (dashed line; is composed of)
- PMP leads to Pyridoxal 5'-phosphate (catalysed by PNPO; requires FMN)
- KYNU needs Pyridoxal 5'-phosphate
- CBS needs Pyridoxal 5'-phosphate
- Pyridoxal 5'-phosphate leads to Pyridoxal 5'-phosphate (From intracellular part to the plasma)
- TAG leads to TAG (From intracellular part to the plasma)
- Zinc binds (SOD3, SOD1, SOD2)
- Zinc binds SelR
- Zinc leads to Zinc (From intracellular part to the plasma)
- 5,10-Methylene-THF + NADPH leads to 5-methyl-THF + NADP+ (catalysed by MTHFR; requires FAD)
- 5-methyl-THF leads to THF (catalysed by MTR)
- MTR needs Vitamin B12
- Vitamin B12 leads to Vitamin B12 (From intracellular part to the plasma)
- Kynurenine + NADPH leads to Hydroxykynurenine + NADP+ (catalysed by KMO; requires FAD)
- Folate metabolism leads to MTHFR (dashed line; is composed of)
- 8-OHdG leads to 8-OHdG (From intracellular part to the plasma)
- Homocysteine leads to Methionine (catalysed by MTR)
- Homocysteine leads to Cystathionine (catalysed by CBS; requires Serine)
- Homocysteine stimulates F7
- Homocysteine leads to Homocysteine (From intracellular part to the plasma)
- Methionine is converted to Methionine sulfoxide (stimulated by ROS (itself requires (H₂O₂, O₃, HOCl, O₂-•)); oxidation)
- Methionine leads to Methionine (From intracellular part to the plasma)
- Methionine sulfoxide leads to Methionine (catalysed by SelR; reduction)
- Cystathionine leads to Cysteine (catalysed by CTH)
- Cysteine leads to Cysteine (From intracellular part to the plasma)
- F7 stimulates F2
- F7 leads to F7 (From intracellular part to the plasma)
- F2 leads to F2 (From intracellular part to the plasma)
- Folic acid leads to Folic acid (From intracellular part to the plasma)
- Serine leads to Serine (From intracellular part to the plasma)
- SERPINE1 inhibits PLAT
- SERPINE1 leads to SERPINE1 (From intracellular part to the plasma)
- PLAT stimulates PLG
- PLAT leads to PLAT (From intracellular part to the plasma)
- PLG leads to PLG (From intracellular part to the plasma)

Also drawn, without a connecting line: O₃; NO₂; ONOO-/ONOOH; HNO₂; ICAM1

Genes and proteins (78): RELA, PTGS2, PTGS1, NFKB1, NFKB2, MTR, TXNRD1, CBS, KMO, MPO, CAT, F7, F2, PLAT, SERPINE1, PLG, GGT1, GPX 4, TXNRD2, XDH, PRDX5, ALOX5, ALOX15B, SOD3, PRDX1, RFK, GPX3, CTH, PNPO, SELENOK, GPX5, GPX2, SELP, PRDX4, MTHFR, SEPHS2, SELENOO, SELENON, DIO2, SELENOT, SELENOM, DIO3, DIO1, SELENOV, SELENOI, SELENOS, SOD1, PRDX3, GSR, APOA1, APOB, LDLR, SAA4, SCARB1, ABCA1, LOC784932, SAA2, SAA1, SAA3, PRDX2, SOD2, ICAM1, IFNG, TNF, ALB, INS, IL1B, INSR, LOC107131172, CRP, CCL2, ALOX5AP, IL6, HBA, SELENOW, KYNU, TXNRD3, FLAD1

Metabolites: Lipoxin A4 (HMDB0004385), PGD2 (HMDB0001403), Arachidonic acid (HMDB0001043), PGE1 (HMDB0001442), Thromboxane B2 (HMDB0003252), Lipoxin B4 (HMDB0005082), Thromboxane A2 (HMDB0001452), Linoleic acid (HMDB0000673), a-Tocopherol (HMDB0001893), F2-Isoprostane (Wikidata Q33659470), DHA (HMDB0002183), 8-Isoprostaglandin F2a (HMDB0005083), PGI2 (HMDB0001335), PGE2 (HMDB0001220), MDA (HMDB0006112), PGF2a (HMDB0001139), ALA (HMDB0001388), EPA (HMDB0001999), DGLA (HMDB0002925), DPA (HMDB0001976), PGH3 (HMDB0013040), PGG2 (HMDB0003235), PGH2 (HMDB0001381), PGE3 (HMDB0002664), Kynurenine (HMDB0000684), Iodine (Wikidata Q1103), R-Triiodothyronine (rT3) (CHEBI:28774), Triiodothyronine (T3) (CHEBI:18258), 15-HETE (HMDB0003876), Thyroxine (T4) (CHEBI:30660), 5-HPETE (HMDB0001193), 5,6-Epoxytetraene (KEGG Compound C14815), 5-HETE (HMDB0011134), NADP+ (HMDB0000217), Uric acid (HMDB0000289), Cysteine (HMDB0000574), H₂O₂ (HMDB0003125), Copper (HMDB0000657), Vitamin B12 (HMDB0002174), 5,10-Methylene-THF (HMDB0001533), Tryptophan (HMDB0000929), 5-methyl-THF (HMDB0001396), H₂O (HMDB0002111), Niacinamide (HMDB0001406), Heme (HMDB0003178), NADPH (HMDB0000221), Lipoic acid (HMDB0001451), Manganese (HMDB0001333), FAD (HMDB0001248), Methionine sulfoxide (HMDB0002005), Dehydroascorbic acid (CHEBI:17242), Leukotriene A4 (HMDB0001337), THF (HMDB0001846), Hydroxykynurenine (HMDB0000732), Folic acid (HMDB0000121), Selenium (HMDB0001349), GSH (HMDB0000125), Calcium (HMDB0000464), Methionine (HMDB0000696), FMN (HMDB0001520), Selenocysteine (HMDB0003288), Selenide (CHEBI:15076), Selenophosphate (CHEBI:16144), Leukotriene C4 (HMDB0001198), Ascorbic acid (CHEBI:29073), Homocysteine (HMDB0000742), ROS (CHEBI:26523), RNS (CHEBI:62764), Pyridoxal 5'-phosphate (HMDB0001491), Serine (HMDB0000187), Iron (Wikidata Q26840996), Hypoxanthine (HMDB0000157), VLDL (CHEBI:39027), LDL (CHEBI:39026), Cholesterol (HMDB0000067), HDL (CHEBI:39025), VLDL-TAG (CHEBI:47776), HDL-C (CHEBI:47775), TAG (CHEBI:17855), oxLDL (CHEBI:60151), HDL/APOA1 (CHEBI:39025), HDL/SAA (CHEBI:39025), VLDL/APOB (CHEBI:39027), O₂ (HMDB0001377), 8-OHdG (HMDB0003333), ADP (HMDB0001341), Leukotriene D4 (HMDB0003080), Chlorine (HMDB0000492), Cystathionine (HMDB0000099), Dihydrolipoate (HMDB0012210), ATP (HMDB0000538), Zinc (HMDB0015532), GSSG (HMDB0000656), Niacin (HMDB0001488), Leukotriene B4 (HMDB0001085), Quinolinic Acid (HMDB0000232), PMP (HMDB0001555), NO (HMDB0003378), O₃ (CHEBI:25812), HNO₂ (CHEBI:25567), NO₂ (CHEBI:33101), HOCl (HMDB0001050), Riboflavin (HMDB0000244), Ascorbate (CHEBI:38290), O₂-• (HMDB0002168), Xanthine (HMDB0000292), Nitrotyrosine (HMDB0001904), ONOO-/ONOOH (HMDB0002179), Leukotriene E4 (HMDB0002200), Leukotriene F4 (HMDB0006465), Glucose (HMDB0000122), Fructosamine (HMDB0002030)

Diagram labels: LEGEND; Inflammation and immune response; Micronutrients; Selenoproteins; Oxidative stress; Enzymes; Other proteins; Metabolic stress; Cofactors; Metabolites; Transcription factor; Process or metabolism involved in Se Pathway; Overarching process; Selenium status; Catalysis; Reaction; Conversion; Cofactor conversion; Necessary stimulation; Stimulation; Inhibition; Glutathione metabolism; Binding; Cleavage; Negative Effect; ER protein folding; is composed of; From intracellular part to the plasma; Biomarker for; NAD+ metabolism; Leukotriene metabolism; Lipoprotein melabolism; Tryptophan metabolism; Protein tyrosine nitration; Prostaglandins metabolism; Glycogenesis; DNA oxidation; Intracellular; Status; Plasma
Notes on components:
- PGD2: Prostaglandin D2
- PGE1: Prostaglandin E1
- DHA: Docosahexaenoic acid
- PGI2: Prostaglandin I2
- PGE2: Prostaglandin E2
- RELA: nuclear factor of kappa light polypeptide gene enhancer in B-cells 3, p65
- MDA: Malondialdehyde
- PGF2a: Prostaglandin F2a
- PTGS2: Cyclooxygenase 2
- PTGS2: COX-2 inducible
- PTGS1: Cyclooxygenase 1
- PTGS1: COX-1 constitutive
- ALA: Alpha-Linolenic acid
- EPA: Eicosapentaenoic acid
- DGLA: Dihomo-gamma-linolenic acid
- DGLA: 8,11,14-Eicosatrienoic acid
- NFKB1: nuclear factor NF-kappa-B p50 subunit
- DPA: Docosapentaenoic acid
- PGH3: Prostaglandin H3
- PGG2: Prostaglandin G2
- NFKB2: nuclear factor of kappa light polypeptide gene enhancer in B-cells 2
- PGH2: Prostaglandin H2
- PGE3: Prostaglandin E3
- MTR: 5-methyltetrahydrofolate-homocysteine methyltransferase
- TXNRD1: Selenoprotein-thioredoxin reductase 1
- CBS: cystathionine-beta-synthase
- KMO: kynurenine 3-hydroxylase
- R-Triiodothyronine (rT3): Reverse triiodothyronine
- 15-HETE: 15S-hydroxy-5Z,8Z,11Z,13E-eicosatetraenoic acid
- 5-HPETE: 5(S)-Hydroperoxyeicosatetraenoic acid
- 5-HETE: 5-hydroxyeicosatetraenoic acid
- NADP+: Nicotinamide adenine dinucleotide phosphate-Oxidized
- MPO: Myeloperoxidase
- F7: coagulation factor VII (serum prothrombin conversion accelerator)
- F2: coagulation factor II (thrombin)
- PLAT: plasminogen activator, tissue
- SERPINE1: Serpin peptidase inhibitor, clade E (nexin, plasminogen activator inhibitor type 1), member 1
- GGT1: gamma-glutamyltransferase 1
- GPX 4: Selenoprotein-glutathione peroxidase 4
- TXNRD2: Selenoprotein-thioredoxin reductase 2
- PRDX5: peroxiredoxin 5
- H₂O₂: Hydrogen peroxide
- ALOX5: EC 1.13.11.34
- ALOX5: arachidonate 5-lipoxygenase
- ALOX15B: EC 1.13.11.33
- ALOX15B: arachidonate 15-lipoxygenase, type B
- 5,10-Methylene-THF: 5,10-Methylenetetrahydrofolate
- SelR: Selenoprotein-selenoprotein X
- 5-methyl-THF: 5-methyltetrahydrofolate
- SOD3: superoxide dismutase 3, extracellular
- PRDX1: peroxiredoxin 1
- RFK: riboflavin kinase
- H₂O: Glutathione disulfide
- GPX3: Selenoprotein-glutathione peroxidase 3
- CTH: cystathionase
- PNPO: pyridoxamine 5'-phosphate oxidase
- NADPH: Nicotinamide adenine dinucleotide phosphate-Reduced
- FAD: Flavin adenine dinucleotide
- THF: Tetrahydrofolic acid
- SELENOK: Selenoprotein-selenoprotein K
- Sep15: Selenoprotein-15 kDa selenoprotein
- GPX6 (GPX5): Selenoprotein-glutathione peroxidase 6
- Nicotinamidase: Catalysis of the reaction: nicotinamide + H₂O = nicotinate + NH3 GO:0008936
- FMN: Flavin Mononucleotide
- GPX2: Selenoprotein-glutathione peroxidase 2
- SelP: Selenoprotein-selenoprotein P
- Trx-S2: oxidized thioredoxin
- PRDX4: peroxiredoxin 4
- GPX 1: Selenoprotein-glutathione peroxidase 1
- ROS: reactive oxygen species
- RNS: reactive nitrogen species
- MTHFR: 5,10-methylenetetrahydrofolate reductase
- SelH: Selenoprotein-selenoprotein H-chromosome 11 open reading frame 31
- SEPHS2: Selenoprotein-selenophosphate synthetase 2
- SELENOO: Selenoprotein-selenoprotein O
- SELENOO: Unknown function
- SELENON: Selenoprotein-selenoprotein N, 1
- DIO2: Selenoprotein-deiodinase, iodothyronine, type II
- SELENOT: Selenoprotein-selenoprotein T
- SELENOM: Selenoprotein-selenoprotein M
- DIO3: Selenoprotein-deiodinase, iodothyronine type III
- DIO1: Selenoprotein-deiodinase, iodothyronine, type I
- SELENOV: Selenoprotein-selenoprotein V
- SELENOV: Unknown function
- SELENOI: Selenoprotein-selenoprotein I
- SELENOI: Unknown function
- SELENOS: Selenoprotein-selenoprotein S
- SOD1: superoxide dismutase 1, soluble
- PRDX3: peroxiredoxin 3
- GSR: glutathione reductase
- APOA1: apolipoprotein A-I
- APOB: apolipoprotein B
- LDLR: low density lipoprotein receptor
- VLDL: very-low-density lipoprotein
- LDL: low-density lipoprotein
- SAA4: serum amyloid A4, constitutive
- SCARB1: scavenger receptor class B, member 1
- ABCA1: ATP-binding cassette, sub-family A (ABC1), member 1
- APOA1: Nitrotyrosinated apolipoprotein A-I
- SERPINA3-7 (LOC784932): alpha-1-antichymotrypsin
- SERPINA3-7 (LOC784932): serpin peptidase inhibitor, clade A (alpha-1 antiproteinase, antitrypsin), member 3
- HDL: high-density lipoprotein
- VLDL-TAG: very-low-density lipoprotein-triglyceride
- VLDL-TAG: Triglyceride transport
- SAA2: serum amyloid A2
- HDL-C: high-density lipoprotein cholesterol
- HDL-C: Cholesterol transport
- TAG: Triacylglycerol
- SAA1: serum amyloid A1
- SAA3: serum amyloid A3 pseudogene
- oxLDL: oxidized low-density lipoprotein
- HDL/APOA1: high-density lipoprotein
- HDL/APOA1: ApoA-I is present on the majority of HDL particles and constitutes aprox 70% of the apolipoprotein content of HDL particles
- HDL/SAA: high-density lipoprotein
- HDL/SAA: SAA circulates in plasma as a constituent of high density lipoproteins (HDL).
- VLDL/APOB: very-low-density lipoprotein
- VLDL/APOB: The VLDL is produced in the liver, contains one molecule of apoB100
- 8-OHdG: 8-Hydroxy-deoxyguanosine
- PRDX2: peroxiredoxin 2
- ADP: Adenosine diphosphate
- SOD2: superoxide dismutase 2, mitochondrial
- ATP: Adenosine triphosphate
- GSSG: Glutathione disulfide
- PMP: Pyridoxamine 5'-phosphate
- NO₂: Nitrogen dioxide
- ICAM1: soluble intercellular adhesion molecule 1
- IFNG: interferon, gamma
- TNF: tumor necrosis factor (TNF superfamily, member 2)
- HbA1c: Glycated hemoglobin
- IL1B: interleukin 1, beta
- INSR: Insulin receptor
- HBG (LOC107131172): hemoglobin, beta
- CRP: C-reactive protein, pentraxin-related
- CCL2: chemokine (C-C motif) ligand 2
- ALOX5AP: arachidonate 5-lipoxygenase-activating protein
- IL6: interleukin 6 (interferon, beta 2)
- HBA: hemoglobin, alpha 1
- SELENOW: Selenoprotein-selenoprotein W
- Trx-(SH)2: reduced thioredoxin
- ONOO-/ONOOH: Peroxynitrite
- TXNRD3: Selenoprotein-thioredoxin reductase 3
- FLAD1: FAD1 flavin adenine dinucleotide synthetase homolog (S. cerevisiae)
Literature for components:
- Lipoxin A4: PMID 9112289
- PGD2: PMID 18420277, 12627223
- Arachidonic acid: PMID 18761324, 10471130, 2448410, 9737710, 18522490
- PGE1: PMID 9627909, 11939906
- Thromboxane B2: PMID 3790723
- Lipoxin B4: PMID 9112289
- Thromboxane A2: PMID 3790723, 18420277, 12432933
- Linoleic acid: PMID 10471130, 2448410
- a-Tocopherol: PMID 17439363, 2992548, 11121721, 9730949, 11325678, 17311055
- Arachidonic acid: PMID 18761324
- F2-Isoprostane: PMID 18522490
- DHA: PMID 19660687, 19825219
- 8-Isoprostaglandin F2a: PMID 18522490
- PGI2: PMID 18420277
- PGE2: PMID 18420277
- MDA: PMID 10064852
- PGE2: PMID 18420277, 12432931
- a-Tocopherol: PMID 17439363, 2992548, 11121721, 9730949, 11325678
- PGF2a: PMID 18420277
- PTGS2: PMID 9737710, 11413152, 17081103, 16413410, 18479189, 15780594, 11121721, 9730949, 18522490, 15317910, 11939906
- PTGS1: PMID 9737710, 11413152, 15780594, 15317910
- ALA: PMID 19660687
- PGF2a: PMID 18420277, 12432932
- EPA: PMID 15780594
- PGD2: PMID 18420277
- DGLA: PMID 9627909, 11939906
- DPA: PMID 19825219
- PGH3: PMID 15780594, 218223
- PGG2: PMID 15317910
- PGH2: PMID 9737710
- PGE3: PMID 15780594
- Kynurenine: PMID 6371429
- MTR: PMID 9587024, 19450180
- CBS: PMID 17534535, 9587024
- Iodine: PMID 17016550
- KMO: PMID 6371429
- R-Triiodothyronine (rT3): PMID 17508906, 15925209
- Triiodothyronine (T3): PMID 17508906, 17016550
- 15-HETE: PMID 18761324, 9112289
- Thyroxine (T4): PMID 17508906, 17016550
- 5-HPETE: PMID 9584338, 1848655, 18761324
- 5,6-Epoxytetraene: PMID 9112289
- R-Triiodothyronine (rT3): PMID 17508906, 17016550
- 15-HETE: PMID 18761324
- Triiodothyronine (T3): PMID 17508906, 15925209
- 5-HETE: PMID 9584338, 1848655, 18761324
- Thyroxine (T4): PMID 17508906, 15925209
- MPO: PMID 15689384, 16698314, 16430221, 11090610
- CAT: PMID 10842581, 18498226
- MPO: PMID 15689384
- Uric acid: PMID 12231557, 8325534
- F7: PMID 19674315, 10653827
- F2: PMID 15837518, 19674315
- PLAT: PMID 11460480
- SERPINE1: PMID 11460480
- PLG: PMID 11460480
- GGT1: PMID 6122208
- XDH: PMID 8325534, 11861418
- ALOX5: PMID 8440384, 9442035, 9112289, 16413410, 11325678
- ALOX15B: PMID 18761324, 8617728
- Vitamin B12: PMID 19403638, 3046314
- SelR: PMID 15680219, 15680232
- Tryptophan: PMID 14704851, 6371429
- RFK: PMID 14580199
- CTH: PMID 9587024
- PNPO: PMID 18680158
- Heme: PMID 18498226, 10842581, 17534535, 12432933, 18032380
- Lipoic acid: PMID 8769129
- FAD: PMID 11761328
- Methionine sulfoxide: PMID 15680219
- Dehydroascorbic acid: PMID 9278416, 18938145
- Leukotriene A4: PMID 6311078, 12895592
- Hydroxykynurenine: PMID 6371429
- Folic acid: PMID 19450180
- Selenium: PMID 16887964
- SELENOK: PMID 16962588
- Sep15: PMID 9535873, 16174820, 17365173
- GSH: PMID 19464347
- Nicotinamidase: PMID 14704851
- Calcium: PMID 12895592
- Methionine: PMID 15680219
- FMN: PMID 11761328
- Selenocysteine: PMID 17508906, 18757362
- Selenide: PMID 17508906, 18757362
- Selenophosphate: PMID 17508906, 18757362
- Leukotriene C4: PMID 12895592, 6122208
- GPX3: PMID 10569628
- Dehydroascorbic acid: PMID 9278416
- SelP: PMID 12730456
- Trx-S2: PMID 8769129, 11264458, 9278416
- Ascorbic acid: PMID 18938145
- ROS: PMID 14726604, 10842581, 15680219, 12062442, 16962588, 19268692, 18938145, 7649494, 8325534, 11861418, 17439363, 18522490, 18198219, 19557870, 19747065, 16319061, 17526492, 17389926, 15063746, 1848582, 18656701
- RNS: PMID 10842581, 19415921
- MTHFR: PMID 19450180
- Homocysteine: PMID 10653827
- SelH: PMID 17526492, 17389926
- SEPHS2: PMID 17508906, 8986768
- SELENOO: PMID 12775843
- SELENON: PMID 12775843, 19769461, 19557870
- DIO2: PMID 17508906, 17016550, 11716958
- SELENOT: PMID 12775843, 18198219
- SELENOM: PMID 11839807, 19747065, 16319061
- SelP: PMID 12730456, 19268692, 10705969, 18424738
- DIO3: PMID 17508906, 17016550
- DIO1: PMID 17508906, 17016550
- SELENOV: PMID 12775843
- SELENOI: PMID 12775843
- SELENOS: PMID 15215856, 15063746, 16574427
- Pyridoxal 5'-phosphate: PMID 6371429
- Iron: PMID 12895592
- GSR: PMID 17912575
- APOA1: PMID 15976321
- APOB: PMID 17511631
- LDLR: PMID 10048303
- VLDL: PMID 17511631, 18927507
- LDL: PMID 18987785, 16698314, 9075838, 17960332, 17311055
- SAA4: PMID 15976321, 4086942
- SCARB1: PMID 16120612
- ABCA1: PMID 15976321, 16120612
- Cholesterol: PMID 15976321
- APOA1: PMID 15314690
- SERPINA3-7 (LOC784932): PMID 10048303, 1848582, 11878747
- HDL: PMID 15976321
- VLDL-TAG: PMID 17511631
- SAA2: PMID 15976321, 4086942
- HDL-C: PMID 15976321
- TAG: PMID 17511631
- SAA1: PMID 15976321, 4086942
- SAA3: PMID 15976321, 4086942
- oxLDL: PMID 18987785, 16698314, 9075838, 17960332
- HDL/APOA1: PMID 15976321
- HDL/SAA: PMID 15976321, 4086942, 16120612
- oxLDL: PMID 18987785, 16698314, 9075838, 17960332, 17311055
- LDL: PMID 18987785, 16698314, 9075838, 17960332
- VLDL/APOB: PMID 17511631
- O₂: PMID 10064852
- 8-OHdG: PMID 2602371
- Leukotriene D4: PMID 6122208
- Dihydrolipoate: PMID 8769129, 7649494
- Leukotriene B4: PMID 6311078, 12895592
- Leukotriene B4: PMID 6311078
- Quinolinic Acid: PMID 14704851, 6371429
- NO: PMID 11090610, 16430221
- GSH: PMID 19464347, 6311078, 17526492
- ICAM1: PMID 15704532, 16202558, 14677018
- D-dimer: PMID 11460480, 19413181
- IFNG: PMID 18424738
- TNF: PMID 16574427, 14642406, 16202558, 18656701
- HbA1c: PMID 11307174
- IFNG: PMID 11716958
- ALB: PMID 19024248
- INS: PMID 9368067, 17049925, 17392543, 17713401
- Fibrin: PMID 15837518, 11460480
- IL1B: PMID 16574427, 14642406, 10705969
- INSR: PMID 9368067, 17049925
- HBG (LOC107131172): PMID 11307174
- TNF: PMID 16574427
- CRP: PMID 19803417, 17960332, 17311055, 15704532
- IL1B: PMID 16574427
- IFNG: PMID 11716958, 10705969, 16202558
- CCL2: PMID 18424738, 18656701
- INS: PMID 9368067, 17049925, 17392543, 17713401, 18927507
- ALOX5AP: PMID 8440384
- IL6: PMID 11716958, 19803417, 11251339
- IL6: PMID 11716958
- Fibrinogen: PMID 11251339
- HBA: PMID 11307174
- SELENOW: PMID 19464347, 11215511, 12062442
- Riboflavin: PMID 19403631
- SOD3: PMID 18617006
- TXNRD1: PMID 11264458
- Ascorbate: PMID 18938145, 9278416
- KYNU: PMID 6371429
- Trx-(SH)2: PMID 8769129, 11264458
- Nitrotyrosine: PMID 19415921
- Leukotriene E4: PMID 6122208
- Leukotriene F4: PMID 6300970, 6122208
- Glucose: PMID 17713401, 11307174
- Fructosamine: PMID 19024248
- FLAD1: PMID 14580199, 19375431
- Ascorbic acid: PMID 18938145, 2992548, 17439363
References:
- McCay PB (1985) Vitamin E: interactions with free radicals and ascorbate. Annu Rev Nutr. PMID 2992548
- Gustafsson J (1985) Bile acid synthesis during development. Mitochondrial 12 alpha-hydroxylation in human fetal liver. J Clin Invest. PMID 3919061
- Yasutomi M et al. (2005) Erythromycin differentially inhibits lipopolysaccharide- or poly(I:C)-induced but not peptidoglycan-induced activation of human monocyte-derived dendritic cells. J Immunol. PMID 16339544
- Olivier LM et al. (1999) Characterization of phosphomevalonate kinase: chromosomal localization, regulation, and subcellular targeting. J Lipid Res. PMID 10191291
- Guzik TJ et al. (2003) Nitric oxide and superoxide in inflammation and immune regulation. J Physiol Pharmacol. PMID 14726604
- Basu S (2008) F2-isoprostanes in human health and diseases: from molecular mechanisms to clinical implications. Antioxid Redox Signal. PMID 18522490
- Sneddon AA et al. (2003) Regulation of selenoprotein GPx4 expression and activity in human endothelial cells by fatty acids, cytokines and antioxidants. Atherosclerosis. PMID 14642406
- Morrow JD et al. (1996) The isoprostanes. Current knowledge and directions for future research. Biochem Pharmacol.. PMID 8534261
- Minkes M et al. (1977) Cyclic adenosine 3',5'-monophosphate inhibits the availability of arachidonate to prostaglandin synthetase in human platelet suspensions. J Clin Invest. PMID 190267
- Hammarström S (1983) Leukotrienes. Annu Rev Biochem. PMID 6311078
- Penning TM et al. (2004) Structure-function of human 3 alpha-hydroxysteroid dehydrogenases: genes and proteins. Mol Cell Endocrinol. PMID 15026176
- Karpe F et al. (2007) Removal of triacylglycerols from chylomicrons and VLDL by capillary beds: the basis of lipoprotein remnant formation. Biochem Soc Trans. PMID 17511631
- Adams RL et al. (2009) Review article: Coagulation cascade and therapeutics update: relevance to nephrology. Part 1: Overview of coagulation, thrombophilias and history of anticoagulants. Nephrology (Carlton). PMID 19674315
- Sandrine A et al. (2009) Selenoproteins and protection against oxidative stress: selenoprotein N as a novel player at the crossroads of redox signalling and calcium homeostasis. Antioxid Redox Signal. PMID 19769461
- Itabe H (2009) Oxidative modification of LDL: its pathological role in atherosclerosis. Clin Rev Allergy Immunol. PMID 18987785
- Goetzl EJ et al. (1979) Generation of unique mono-hydroxy-eicosatetraenoic acids from arachidonic acid by human neutrophils. J Exp Med. PMID 458381
- Ellis E et al. (1998) Bile acid synthesis in primary cultures of rat and human hepatocytes. Hepatology. PMID 9462665
- van der Westhuyzen DR et al. (2005) Serum amyloid A promotes cholesterol efflux mediated by scavenger receptor B-I. J Biol Chem. PMID 16120612
- Moore SA et al. (1995) Docosahexaenoic acid synthesis in human skin fibroblasts involves peroxisomal retroconversion of tetracosahexaenoic acid. J Lipid Res. PMID 8656081
- Levin G et al. (2002) Differential metabolism of dihomo-gamma-linolenic acid and arachidonic acid by cyclo-oxygenase-1 and cyclo-oxygenase-2: implications for cellular synthesis of prostaglandin E1 and prostaglandin E2. Biochem J. PMID 11939906
- Anderson ME et al. (1982) Interconversion of leukotrienes catalyzed by purified gamma-glutamyl transpeptidase: concomitant formation of leukotriene D4 and gamma-glutamyl amino acids. Proc Natl Acad Sci U S A. PMID 6122208
- Kwak SE et al. (2009) Pyridoxine 5'-phosphate oxidase, not pyridoxal kinase, involves in long-term potentiation induction in the rat dentate gyrus. Hippocampus. PMID 18680158
- Malle E et al. (2006) Modification of low-density lipoprotein by myeloperoxidase-derived oxidants and reagent hypochlorous acid. Biochim Biophys Acta. PMID 16698314
- Baker CH et al. (1995) Molecular cloning of the human gene encoding lanosterol synthase from a liver cDNA library. Biochem Biophys Res Commun. PMID 7639730
- Laden BP et al. (2000) Cloning, heterologous expression, and enzymological characterization of human squalene monooxygenase. Arch Biochem Biophys. PMID 10666321
- Moreno JJ (2009) New aspects of the role of hydroxyeicosatetraenoic acids in cell growth and cancer development. Biochem Pharmacol. PMID 18761324
- Abu-Soud HM et al. (2000) Nitric oxide is a physiological substrate for mammalian peroxidases. J Biol Chem. PMID 11090610
- Semnani RT et al. (2008) Inhibition of TLR3 and TLR4 function and expression in human dendritic cells by helminth parasites. Blood. PMID 18541719
- Dubois RN et al. (1998) Cyclooxygenase in biology and disease. FASEB J. PMID 9737710
- Glickman JF et al. (2007) Farnesyl pyrophosphate synthase: real-time kinetics and inhibition by nitrogen-containing bisphosphonates in a scintillation assay. Assay Drug Dev Technol. PMID 17477829
- Arnér ES et al. (1996) Efficient reduction of lipoamide and lipoic acid by mammalian thioredoxin reductase. Biochem Biophys Res Commun. PMID 8769129
- Eberhardt C et al. (1997) Human lysophosphatidic acid acyltransferase. cDNA cloning, expression, and localization to chromosome 9q34.3. J Biol Chem. PMID 9242711